A drug group

Class:
Metabolizing enzyme substrate

The drug group described above: CYP3A/CYP3A4 substrate
KEGG drug group DG01633
